MNXR206874: reaction in the MetaNetX namespace

Reaction: diglyceride (MNXM1560580) + Sm (D18:1/23:0), Sphingomyelin (MNXM1560758) = N-acylsphingosine (MNXM1563937) + Phosphatidylcholine (MNXM1564056)
Not balanced or not checked.
Compounds:
- diglyceride (MNXM1560580; vmhM:dag_hs), C47H68O5, charge 0, SMILES CCC=CCC=CCC=CCC=CCC=CCC=CCCC(=O)OCC(CO)OC(=O)CCC=CCC=CCC=CCC=CCC=CCC=CCC
- Sm (D18:1/23:0), Sphingomyelin (MNXM1560758; vmhM:sphmyln18123_hs), C46H94N2O6P, charge 1, SMILES CCCCCCCCCCCCCC=CC(O)C(COP(=O)(O)OCC[N+](C)(C)C)N=C(O)CCCCCCCCCCCCCCCCCCCCCC
- N-acylsphingosine (MNXM1563937; vmhM:crm_hs), C19H36NO3*, charge 0, SMILES [*]C(=O)N[C@@H](CO)[C@H](O)/C=C/CCCCCCCCCCCCC
- Phosphatidylcholine (MNXM1564056; vmhM:pchol_hs), C10H18NO8P*2, charge 0, SMILES [*]C(=O)OCC(COP(=O)([O-])OCC[N+](C)(C)C)OC([*])=O

The same reaction in each source database:
- VMH SMS16: Phosphatidylcholine + N-acylsphingosine => diglyceride + Sm (D18:1/23:0), Sphingomyelin
